Emphysema leads to Chronic obstructive pulmonary disease
Key event relationship 2680, AOP-Wiki
Upstream event: Emphysema
Downstream event: Chronic obstructive pulmonary disease

Part of:
- Adverse outcome pathway of PM-induced respiratory toxicity (AOP 452)